Pathway: LPS lipid A biosynthesis
Organism: Alteromonas mediterranea (strain DSM 17117 / CIP 110805 / LMG 28347 / Deep ecotype)

Class: Bacterial outer membrane biogenesis

Member: Bifunctional protein GlmU, gene glmU (MADE_1019470), UniProt B4S0Y2, EC 2.7.7.23, 2.3.1.157
  alpha-D-glucosamine 1-phosphate + acetyl-CoA = N-acetyl-alpha-D-glucosamine 1-phosphate + CoA + H(+) [RHEA:13725]
  N-acetyl-alpha-D-glucosamine 1-phosphate + UTP + H(+) = UDP-N-acetyl-alpha-D-glucosamine + diphosphate [RHEA:13509]
  Cofactors: Mg(2+)
  Location: Cytoplasm
  Function: Catalyzes the last two sequential reactions in the de novo biosynthetic pathway for UDP-N-acetylglucosamine (UDP-GlcNAc). The C-terminal domain catalyzes the transfer of acetyl group from acetyl coenzyme A to glucosamine-1-phosphate (GlcN-1-P) to produce N-acetylglucosamine-1-phosphate (GlcNAc-1-P), which is converted into UDP-GlcNAc by the transfer of uridine 5-monophosphate (from uridine 5-triphosphate), a reaction catalyzed by the N-terminal domain.
  Evidence for the pathway: by sequence model
Member: Lipid-A-disaccharide synthase, gene lpxB (MADE_1005380), UniProt B4RVJ5, EC 2.4.1.182
  a lipid X + a UDP-2-N,3-O-bis[(3R)-3-hydroxyacyl]-alpha-D-glucosamine = a lipid A disaccharide + UDP + H(+) [RHEA:67828]
  Function: Condensation of UDP-2,3-diacylglucosamine and 2,3-diacylglucosamine-1-phosphate to form lipid A disaccharide, a precursor of lipid A, a phosphorylated glycolipid that anchors the lipopolysaccharide to the outer membrane of the cell.
  Evidence for the pathway: by sequence model
